# RFX1
Type: protein
Organism: Homo sapiens
Identifier: P22670
Protein name: MHC class II regulatory factor RFX1

Targets:
- RFX1 up-regulates ABL1 by binding. PMID 9583676
- RFX1 increases the expression of HLA-DOB by transcriptional regulation (indirect). PMID 11823510
- RFX1 represses the expression of MYC by transcriptional regulation (indirect). PMID 12032779